Organism: Mus musculus

Receptors in cell-cell communication lists:
- Pdcd1 (Programmed cell death protein 1): listed by CellChatDB v2, CellTalkDB, ConnectomeDB2025, LIANA mouse consensus, NicheNet v1, OmniPath ligrecextra; PDL2 signalling; cell-cell contact; stimulation; PMID 23954143, 11224527, 11283156, 12810690, 20587542, 31727844, 23417675, 23223433, 12893276
- Pdcd2 (uS5 assembly chaperone PDCD2): listed by CellTalkDB, LIANA mouse consensus; PMID 15207811
- Rgmb (Repulsive guidance molecule B): listed by ConnectomeDB2025, LIANA mouse consensus; PMID 24752301
- Cd4 (T-cell surface glycoprotein CD4): listed by NicheNet v1; predicted

Ligand: Pdcd1lg2
Protein name: Programmed cell death 1 ligand 2